Relations of Homo sapiens NDE1 in PhosphoSitePlus, through Pathway Commons

NDE1 has its phosphorylation controlled by CDK1 [PMID 16682949, 16964243, 18220336, 18669648, 18691976, 18847512 and 28 more]; CDK2 [PMID 16682949, 18220336, 18669648, 18847512, 21712546, 22067460 and 5 more]; CDK5 [PMID 16682949, 22067460, 24719451, 25159151, 26206584, 27251275]; PRKACA [PMID 17287340, 19276368, 20071362, 20363803, 20736484, 20815410 and 9 more].
NDE1 has its state changed by CDK1 [PMID 16682949, 16964243, 18220336, 18669648, 18691976, 18847512 and 30 more].